gas7a (ZFIN:ZDB-GENE-130128-1)
GO-CAM causal activity model. Organism: Danio rerio.

Annotated activities:
- gas7a acts causally upstream of or within neuron development [PMID 23086717]
- gas7a acts causally upstream of or within chordate embryonic development [PMID 23086717]